OptFlux repository model iBif452: Ubiquinone and other terpenoid-quinone biosynthesis
Organism: an organism that the file does not name
5 reactions and 2 genes.

1. 1,4-dihydroxy-2-naphthoate octaprenyltransferase (DHNAOT4), EC 2.5.1.74
   H+ + 1,4-Dihydroxy-2-naphthoate_C11H7O4 + all-trans-Octaprenyl diphosphate_C40H65O7P2 → CO2_CO2 + Diphosphate_H4O7P2 + 2-Demethylmenaquinol 8_C50H72O2  (cytosol)
   Genes: BIFADO_00640

2. 2-Octaprenylphenol hydroxylase (OPHHX)
   2-Octaprenylphenol_C46H70O + 0.5 O2_O2 → 2-Octaprenyl-6-hydroxyphenol_C46H70O2  (cytosol)
   Genes: BIFADO_00316

3. 2-Octaprenylphenol hydroxylase (anaerobic) (OPHHX3)
   2 ATP_C10H16N5O13P3 + 3 H2O_H2O + NAD+_C21H27N7O14P2 + 2-Octaprenylphenol_C46H70O → 2 ADP_C10H15N5O10P2 + 3 H+ + 2 Phosphate_H3O4P + NADH_C21H29N7O14P2 + 2-Octaprenyl-6-hydroxyphenol_C46H70O2  (cytosol)
   Genes: BIFADO_00316

4. 2-octaprenyl-6-methoxyphenol hydroxylase (anaerobic) (OMPHHX3)
   2 ATP_C10H16N5O13P3 + 3 H2O_H2O + NAD+_C21H27N7O14P2 + 2-Octaprenyl-6-methoxyphenol_C47H72O2 → 2 ADP_C10H15N5O10P2 + 3 H+ + 2 Phosphate_H3O4P + NADH_C21H29N7O14P2 + 2-Octaprenyl-6-methoxy-1,4-benzoquinol_C47H72O3  (cytosol)
   Genes: BIFADO_00316

5. 2-Octaprenyl-3-methyl-6-methoxy-1,4-benzoquinol hydroxylase (anaerobic) (OMMBLHX3)
   2 ATP_C10H16N5O13P3 + 3 H2O_H2O + NAD+_C21H27N7O14P2 + 2-Octaprenyl-3-methyl-6-methoxy- 1,4-benzoquinol_C48H74O3 → 2 ADP_C10H15N5O10P2 + 3 H+ + 2 Phosphate_H3O4P + NADH_C21H29N7O14P2 + 2-Octaprenyl-3-methyl-5-hydroxy-6-methoxy-1,4-benzoquinol_C48H74O4  (cytosol)
   Genes: BIFADO_00316

Genes: BIFADO_00640, BIFADO_00316